SMI1 (SGD:S000003461)
GO-CAM causal activity model. Organism: Saccharomyces cerevisiae S288C.

Annotated activities:
- SMI1 acts in regulation of fungal-type cell wall biogenesis [PMID 10206705]
- SMI1 acts in regulation of mitotic cell cycle [PMID 11410349]
- SMI1 has no recorded molecular function [GO_REF:0000015]
Other statements:
- SMI1 (located in cellular bud neck) [PMID 10206705]
- SMI1 (located in incipient cellular bud site) [PMID 10206705]
- SMI1 (located in mating projection tip) [PMID 19053807]